methylmercuric chloride (part 3 of 4)
Rattus norvegicus, Comparative Toxicogenomics Database, MeSH C004925

- [Hydrocarbons, Chlorinated co-treated with Polychlorinated Biphenyls co-treated with methylmercuric chloride] results in increased expression of UBD mRNA (PMID 30744511)
- [Hydrocarbons, Chlorinated co-treated with Polychlorinated Biphenyls co-treated with methylmercuric chloride] results in increased expression of UGT1A6 mRNA (PMID 30744511)
- [Hydrocarbons, Chlorinated co-treated with Polychlorinated Biphenyls co-treated with methylmercuric chloride] results in increased expression of UGT2A3 mRNA (PMID 30744511)
- [Hydrocarbons, Chlorinated co-treated with Polychlorinated Biphenyls co-treated with methylmercuric chloride] results in increased expression of UGT2B1 mRNA (PMID 30744511)
- [Hydrocarbons, Chlorinated co-treated with Polychlorinated Biphenyls co-treated with methylmercuric chloride] results in increased expression of UGT2B37 mRNA (PMID 30744511)
- [Hydrocarbons, Chlorinated co-treated with Polychlorinated Biphenyls co-treated with methylmercuric chloride] results in increased expression of USP9X mRNA (PMID 30744511)
- 2-Methoxyestradiol promotes the reaction [methylmercuric chloride results in decreased expression of VEGFA protein] (PMID 31850806)
- benzyloxycarbonylleucyl-leucyl-leucine aldehyde inhibits the reaction [methylmercuric chloride results in decreased expression of VEGFA protein] (PMID 31850806)
- cobaltous chloride inhibits the reaction [methylmercuric chloride results in decreased expression of VEGFA protein] (PMID 31850806)
- protocatechuic acid inhibits the reaction [methylmercuric chloride results in decreased expression of VEGFA protein] (PMID 31850806)
- [Hydrocarbons, Chlorinated co-treated with Polychlorinated Biphenyls co-treated with methylmercuric chloride] results in decreased expression of VOM2R34 mRNA (PMID 30744511)
- [Hydrocarbons, Chlorinated co-treated with Polychlorinated Biphenyls co-treated with methylmercuric chloride] results in increased expression of VXN mRNA (PMID 30744511)

Effects on cell and tissue processes:
- methylmercuric chloride results in decreased actin filament polymerization, in Kidney, Cell Line (PMID 28526320)
- SB 3CT compound inhibits the reaction [methylmercuric chloride results in decreased actin filament polymerization], in Kidney, Cell Line (PMID 28526320)
- methylmercuric chloride results in decreased activation of protein kinase B activity, in Hippocampus (PMID 28821999)
- methylmercuric chloride results in decreased aerobic electron transport chain, in PC12 Cells, Mitochondria (PMID 25601988)
- [methylmercuric chloride results in decreased aerobic electron transport chain] which results in decreased abundance of NAD, in PC12 Cells, Mitochondria (PMID 25601988)
- methylmercuric chloride affects amino acid biosynthetic process, in Feces (PMID 31918252)
- [methylmercuric chloride affects amino acid biosynthetic process] which affects the abundance of 5-aminovaleric acid, in Feces (PMID 31918252)
- [methylmercuric chloride affects amino acid biosynthetic process] which affects the abundance of Betaine, in Feces (PMID 31918252)
- [methylmercuric chloride affects amino acid biosynthetic process] which affects the abundance of Leucine, in Feces (PMID 31918252)
- [methylmercuric chloride affects amino acid biosynthetic process] which results in decreased abundance of 3-coumaric acid, in Feces (PMID 31918252)
- [methylmercuric chloride affects amino acid biosynthetic process] which results in decreased abundance of 3-keto-5-aminohexanoate, in Feces (PMID 31918252)
- [methylmercuric chloride affects amino acid biosynthetic process] which results in decreased abundance of Alanine, in Feces (PMID 31918252)
- [methylmercuric chloride affects amino acid biosynthetic process] which results in decreased abundance of allysine, in Feces (PMID 31918252)
- [methylmercuric chloride affects amino acid biosynthetic process] which results in decreased abundance of Creatine, in Feces (PMID 31918252)
- [methylmercuric chloride affects amino acid biosynthetic process] which results in decreased abundance of p-coumaric acid, in Feces (PMID 31918252)
- [methylmercuric chloride affects amino acid biosynthetic process] which results in decreased abundance of phenylpyruvic acid, in Feces (PMID 31918252)
- [methylmercuric chloride affects amino acid biosynthetic process] which results in decreased abundance of Sarcosine, in Feces (PMID 31918252)
- [methylmercuric chloride affects amino acid biosynthetic process] which results in decreased abundance of Urocanic Acid, in Feces (PMID 31918252)
- [methylmercuric chloride affects amino acid biosynthetic process] which results in decreased abundance of Valine, in Feces (PMID 31918252)
- [methylmercuric chloride affects amino acid biosynthetic process] which results in increased abundance of 3-deoxy-D-arabino-heptulosonate-7-phosphate, in Feces (PMID 31918252)
- [methylmercuric chloride affects amino acid biosynthetic process] which results in increased abundance of Asparagine, in Feces (PMID 31918252)
- [methylmercuric chloride affects amino acid biosynthetic process] which results in increased abundance of Isoleucine, in Feces (PMID 31918252)
- 1,2-bis(2-aminophenoxy)ethane N,N,N',N'-tetraacetic acid acetoxymethyl ester inhibits the reaction [methylmercuric chloride results in increased apoptotic process], in Cerebral Cortex, Neurons, Cells, Cultured (PMID 35678294)
- methylmercuric chloride results in increased apoptotic process, in Cerebral Cortex (PMID 28027877, 32061141)
- methylmercuric chloride results in increased apoptotic process, in Cerebral Cortex, Neurons (PMID 27298056)
- methylmercuric chloride results in increased apoptotic process, in Cerebellum, Purkinje Cells (PMID 34062221)
- methylmercuric chloride results in increased apoptotic process, in Cerebral Cortex, Neurons, Cells, Cultured (PMID 35678294)
- sodium bisulfide inhibits the reaction [methylmercuric chloride results in increased apoptotic process], in Cerebral Cortex (PMID 28027877)
- Thioctic Acid inhibits the reaction [methylmercuric chloride results in increased apoptotic process], in Cerebral Cortex, Neurons (PMID 27298056)
- Thioctic Acid inhibits the reaction [methylmercuric chloride results in increased apoptotic process], in Cerebral Cortex (PMID 32061141)
- exoenzyme C3, Clostridium botulinum inhibits the reaction [methylmercuric chloride results in decreased axonogenesis], in Cerebral Cortex, Neurons, Cells, Cultured (PMID 20869980)
- fasudil inhibits the reaction [methylmercuric chloride results in decreased axonogenesis], in Cerebral Cortex, Neurons, Cells, Cultured (PMID 20869980)
- fasudil inhibits the reaction [methylmercuric chloride results in decreased axonogenesis], in Ganglia, Spinal, Neurons (PMID 20869980)
- methylmercuric chloride results in decreased axonogenesis, in Cerebral Cortex, Neurons, Cells, Cultured (PMID 20869980)
- methylmercuric chloride results in decreased axonogenesis, in Ganglia, Spinal, Neurons (PMID 20869980)
- Y 27632 inhibits the reaction [methylmercuric chloride results in decreased axonogenesis], in Cerebral Cortex, Neurons, Cells, Cultured (PMID 20869980)
- methylmercuric chloride results in increased calcium-dependent cysteine-type endopeptidase activity, in Cerebral Cortex (PMID 32061141)
- Thioctic Acid inhibits the reaction [methylmercuric chloride results in increased calcium-dependent cysteine-type endopeptidase activity], in Cerebral Cortex (PMID 32061141)
- methylmercuric chloride affects carbohydrate metabolic process, in Feces (PMID 31918252)
- [methylmercuric chloride affects carbohydrate metabolic process] which results in decreased abundance of Acetylgalactosamine, in Feces (PMID 31918252)
- [methylmercuric chloride affects carbohydrate metabolic process] which results in increased abundance of 6 beta-galactinol, in Feces (PMID 31918252)
- [methylmercuric chloride affects carbohydrate metabolic process] which results in increased abundance of Cellobiose, in Feces (PMID 31918252)
- [methylmercuric chloride affects carbohydrate metabolic process] which results in increased abundance of Isomaltose, in Feces (PMID 31918252)
- [methylmercuric chloride affects carbohydrate metabolic process] which results in increased abundance of Lactose, in Feces (PMID 31918252)
- [methylmercuric chloride affects carbohydrate metabolic process] which results in increased abundance of levanbiose, in Feces (PMID 31918252)
- [methylmercuric chloride affects carbohydrate metabolic process] which results in increased abundance of Maltose, in Feces (PMID 31918252)
- [methylmercuric chloride affects carbohydrate metabolic process] which results in increased abundance of Melibiose, in Feces (PMID 31918252)
- [methylmercuric chloride affects carbohydrate metabolic process] which results in increased abundance of Sucrose, in Feces (PMID 31918252)
- methylmercuric chloride results in increased cell death, in Kidney, Cell Line (PMID 28526320)
- methylmercuric chloride results in increased cell death, in Astrocytes, Cells, Cultured (PMID 28736149)
- SB 3CT compound inhibits the reaction [methylmercuric chloride results in increased cell death], in Kidney, Cell Line (PMID 28526320)
- methylmercuric chloride results in decreased cell growth, in Cerebral Cortex, Neurons, Cells, Cultured (PMID 30503815)
- methylmercuric chloride results in decreased cell population proliferation, in Astrocytes, Cells, Cultured (PMID 28736149)
- 2-aminoethoxydiphenyl borate inhibits the reaction [[methylmercuric chloride affects cellular calcium ion homeostasis] which results in increased abundance of Calcium], in Cerebral Cortex, Neurons, Cells, Cultured, Cytosol (PMID 35678294)
- 4,4'-Diisothiocyanostilbene-2,2'-Disulfonic Acid promotes the reaction [[methylmercuric chloride affects cellular calcium ion homeostasis] which results in increased abundance of Calcium], in Cerebral Cortex, Neurons, Cells, Cultured, Cytosol (PMID 35678294)
- methylmercuric chloride affects cellular calcium ion homeostasis, in Cerebral Cortex (PMID 27298056)
- methylmercuric chloride affects cellular calcium ion homeostasis, in Cerebral Cortex, Intracellular Space (PMID 32061141)
- methylmercuric chloride affects cellular calcium ion homeostasis, in Cerebral Cortex, Neurons, Cells, Cultured, Cytosol (PMID 35678294)
- [methylmercuric chloride affects cellular calcium ion homeostasis] which results in increased abundance of Calcium, in Cerebral Cortex, Neurons, Cells, Cultured, Cytosol (PMID 35678294)
- Procaine inhibits the reaction [[methylmercuric chloride affects cellular calcium ion homeostasis] which results in increased abundance of Calcium], in Cerebral Cortex, Neurons, Cells, Cultured, Cytosol (PMID 35678294)
- Ruthenium Red promotes the reaction [[methylmercuric chloride affects cellular calcium ion homeostasis] which results in increased abundance of Calcium], in Cerebral Cortex, Neurons, Cells, Cultured, Cytosol (PMID 35678294)
- Thioctic Acid inhibits the reaction [methylmercuric chloride affects cellular calcium ion homeostasis], in Cerebral Cortex (PMID 27298056)
- Thioctic Acid inhibits the reaction [methylmercuric chloride affects cellular calcium ion homeostasis], in Cerebral Cortex, Intracellular Space (PMID 32061141)
- 2-amino-3-(4-((5-amino-2-phenylbenzo(d)oxazol-7-yl)methoxy)-3,5-dichlorophenyl)propanoic acid inhibits the reaction [methylmercuric chloride results in decreased cellular metabolic process], in Ganglia, Spinal, Neurons, Cells, Cultured (PMID 38692911)
- 2-Methoxyestradiol promotes the reaction [methylmercuric chloride results in decreased cellular metabolic process], in Astrocytes, Cells, Cultured (PMID 31850806)
- 3,4-dihydro-5-(4-(1-piperidinyl)butoxy)-1(2H)-isoquinolinone inhibits the reaction [methylmercuric chloride results in decreased cellular metabolic process], in Cerebellar Cortex, Neurons, Cells, Cultured (PMID 18627028)
- 6-hydroxy-2,5,7,8-tetramethylchroman-2-carboxylic acid affects the reaction [methylmercuric chloride affects cellular metabolic process], in Cerebellum, Astrocytes, Cells, Cultured (PMID 36813253)
- 6-hydroxy-2,5,7,8-tetramethylchroman-2-carboxylic acid inhibits the reaction [methylmercuric chloride results in decreased cellular metabolic process], in Cerebellar Cortex, Neurons, Cells, Cultured (PMID 18627028)
- 6-hydroxy-2,5,7,8-tetramethylchroman-2-carboxylic acid inhibits the reaction [methylmercuric chloride results in decreased cellular metabolic process], in Astrocytes, Cells, Cultured (PMID 31850806)
- Acetylcysteine affects the reaction [methylmercuric chloride affects cellular metabolic process], in Cerebellum, Astrocytes, Cells, Cultured (PMID 36813253)
- Acetylcysteine inhibits the reaction [methylmercuric chloride results in decreased cellular metabolic process], in Astrocytes, Cells, Cultured (PMID 31850806)
- BDNF protein inhibits the reaction [methylmercuric chloride results in decreased cellular metabolic process], in Fetus, Cerebral Cortex, Neurons, Cells, Cultured (PMID 38323385)
- BDNF protein inhibits the reaction [methylmercuric chloride results in decreased cellular metabolic process], in Fetus, Hippocampus, Neurons, Cells, Cultured (PMID 38323385)
- benzyloxycarbonylleucyl-leucyl-leucine aldehyde inhibits the reaction [methylmercuric chloride results in decreased cellular metabolic process], in Astrocytes, Cells, Cultured (PMID 31850806)
- cobaltous chloride inhibits the reaction [methylmercuric chloride results in decreased cellular metabolic process], in Astrocytes, Cells, Cultured (PMID 31850806)
- Glutathione affects the reaction [methylmercuric chloride affects cellular metabolic process], in Cerebellum, Astrocytes, Cells, Cultured (PMID 36813253)
- HIF1A protein inhibits the reaction [methylmercuric chloride results in decreased cellular metabolic process], in Astrocytes, Cells, Cultured (PMID 31850806)
- methylmercuric chloride affects cellular metabolic process, in Cerebellum, Astrocytes, Cells, Cultured (PMID 36813253)
- methylmercuric chloride results in decreased cellular metabolic process, in Cerebellar Cortex, Neurons, Cells, Cultured (PMID 18627028)
- methylmercuric chloride results in decreased cellular metabolic process, in Astrocytes, Cells, Cultured (PMID 31850806)
- methylmercuric chloride results in decreased cellular metabolic process, in Cerebral Cortex, Neurons, Cells, Cultured (PMID 35678294)
- methylmercuric chloride results in decreased cellular metabolic process, in Ganglia, Spinal, Neurons, Cells, Cultured (PMID 38692911)
- methylmercuric chloride results in decreased cellular metabolic process, in Schwann Cells, Cells, Cultured (PMID 38692911)
- methylmercuric chloride results in decreased cellular metabolic process, in Fetus, Cerebral Cortex, Neurons, Cells, Cultured (PMID 38323385)
- methylmercuric chloride results in decreased cellular metabolic process, in Fetus, Hippocampus, Neurons, Cells, Cultured (PMID 38323385)
- protocatechuic acid inhibits the reaction [methylmercuric chloride results in decreased cellular metabolic process], in Astrocytes, Cells, Cultured (PMID 31850806)
- SLC7A5 protein affects the reaction [methylmercuric chloride results in decreased cellular metabolic process], in Ganglia, Spinal, Neurons, Cells, Cultured (PMID 38692911)
- verlukast promotes the reaction [methylmercuric chloride results in decreased cellular metabolic process], in Ganglia, Spinal, Neurons, Cells, Cultured (PMID 38692911)
- methylmercuric chloride results in increased cellular response to DNA damage stimulus, in Cerebellum (PMID 34062221)
- [methylmercuric chloride results in increased cellular response to DNA damage stimulus] which results in increased abundance of 8-Hydroxy-2'-Deoxyguanosine, in Cerebellum (PMID 34062221)
- methylmercuric chloride results in decreased chromatin organization, in Hepatocytes (PMID 38308452)
- [naringenin co-treated with methylmercuric chloride] affects creatinine metabolic process, in Plasma (PMID 38308452)
- [[naringenin co-treated with methylmercuric chloride] affects creatinine metabolic process] which results in decreased abundance of Creatinine, in Plasma (PMID 38308452)
- methylmercuric chloride affects cysteine metabolic process, in Cerebral Cortex (PMID 32061141)
- [methylmercuric chloride affects cysteine metabolic process] which results in decreased abundance of Cysteine, in Cerebral Cortex (PMID 32061141)
- Thioctic Acid inhibits the reaction [[methylmercuric chloride affects cysteine metabolic process] which results in decreased abundance of Cysteine], in Cerebral Cortex (PMID 32061141)
- methylmercuric chloride results in decreased D-glutamyltransferase activity, in Cerebral Cortex (PMID 32061141)
- Thioctic Acid inhibits the reaction [methylmercuric chloride results in decreased D-glutamyltransferase activity], in Cerebral Cortex (PMID 32061141)
- methylmercuric chloride results in decreased DNA biosynthetic process, in Cerebral Cortex (PMID 28027877)
- sodium bisulfide inhibits the reaction [methylmercuric chloride results in decreased DNA biosynthetic process], in Cerebral Cortex (PMID 28027877)
- methylmercuric chloride affects dopamine metabolic process, in PC12 Cells (PMID 25601988)
- 2-aminoethoxydiphenyl borate inhibits the reaction [[methylmercuric chloride affects endoplasmic reticulum calcium ion homeostasis] which results in increased export of Calcium], in Cerebral Cortex, Neurons, Cells, Cultured, Endoplasmic Reticulum (PMID 35678294)
- methylmercuric chloride affects endoplasmic reticulum calcium ion homeostasis, in Cerebral Cortex, Neurons, Cells, Cultured, Endoplasmic Reticulum (PMID 35678294)
- [methylmercuric chloride affects endoplasmic reticulum calcium ion homeostasis] which results in increased export of Calcium, in Cerebral Cortex, Neurons, Cells, Cultured, Endoplasmic Reticulum (PMID 35678294)
- Procaine inhibits the reaction [[methylmercuric chloride affects endoplasmic reticulum calcium ion homeostasis] which results in increased export of Calcium], in Cerebral Cortex, Neurons, Cells, Cultured, Endoplasmic Reticulum (PMID 35678294)
- Bee Venoms affects the reaction [methylmercuric chloride affects exploration behavior] (PMID 34062221)
- methylmercuric chloride affects exploration behavior (PMID 34062221)
- methylmercuric chloride results in increased formation of cytoplasmic translation initiation complex (PMID 3845956)
- Bicuculline inhibits the reaction [methylmercuric chloride promotes the reaction [gamma-Aminobutyric Acid results in increased gamma-aminobutyric acid signaling pathway]], in Oocytes (PMID 27720918)
- methylmercuric chloride promotes the reaction [gamma-Aminobutyric Acid results in increased gamma-aminobutyric acid signaling pathway], in Oocytes (PMID 27720918)
- methylmercuric chloride results in decreased glutamate-cysteine ligase activity, in Cerebral Cortex (PMID 32061141)
- Thioctic Acid inhibits the reaction [methylmercuric chloride results in decreased glutamate-cysteine ligase activity], in Cerebral Cortex (PMID 32061141)
- methylmercuric chloride affects glutamate metabolic process, in Cerebral Cortex (PMID 32061141)
- methylmercuric chloride affects glutamate metabolic process, in Feces (PMID 31918252)
- [methylmercuric chloride affects glutamate metabolic process] which results in decreased abundance of Pyrrolidonecarboxylic Acid, in Feces (PMID 31918252)
- methylmercuric chloride affects glutamine metabolic process, in Cerebral Cortex (PMID 32061141)
- [methylmercuric chloride affects glutamine metabolic process] which results in decreased abundance of Glutamine, in Cerebral Cortex (PMID 32061141)
- [methylmercuric chloride affects glutamine metabolic process] which results in increased abundance of Glutamic Acid, in Cerebral Cortex (PMID 32061141)
- Thioctic Acid inhibits the reaction [[methylmercuric chloride affects glutamine metabolic process] which results in decreased abundance of Glutamine], in Cerebral Cortex (PMID 32061141)
- Thioctic Acid inhibits the reaction [[methylmercuric chloride affects glutamine metabolic process] which results in increased abundance of Glutamic Acid], in Cerebral Cortex (PMID 32061141)
- alpha-Linolenic Acid inhibits the reaction [methylmercuric chloride results in decreased glutathione biosynthetic process], in Liver (PMID 22269903)
- alpha-Linolenic Acid inhibits the reaction [methylmercuric chloride results in decreased glutathione biosynthetic process], in Kidney (PMID 22269903)
- eleostearic acid inhibits the reaction [methylmercuric chloride results in decreased glutathione biosynthetic process], in Liver (PMID 22269903)
- eleostearic acid inhibits the reaction [methylmercuric chloride results in decreased glutathione biosynthetic process], in Kidney (PMID 22269903)
- methylmercuric chloride results in decreased glutathione biosynthetic process, in Cerebral Cortex (PMID 22966415, 28027877)
- methylmercuric chloride results in decreased glutathione biosynthetic process, in Liver (PMID 22269903)
- methylmercuric chloride results in decreased glutathione biosynthetic process, in Kidney (PMID 22269903)
- methylmercuric chloride results in decreased glutathione biosynthetic process, in Cerebellar Cortex, Neurons, Cells, Cultured (PMID 18627028)
- Riluzole inhibits the reaction [methylmercuric chloride results in decreased glutathione biosynthetic process], in Cerebral Cortex (PMID 22966415)
- sodium bisulfide inhibits the reaction [methylmercuric chloride results in decreased glutathione biosynthetic process], in Cerebral Cortex (PMID 28027877)
- Bee Venoms inhibits the reaction [[methylmercuric chloride affects glutathione metabolic process] which results in decreased abundance of Glutathione], in Cerebellum (PMID 34062221)
- Curcumin inhibits the reaction [methylmercuric chloride results in increased glutathione metabolic process], in Astrocytes, Cells, Cultured (PMID 31330227)
- Curcumin inhibits the reaction [[methylmercuric chloride results in increased glutathione metabolic process] which results in decreased abundance of Glutathione], in Astrocytes, Cells, Cultured (PMID 31330227)
- methylmercuric chloride affects glutathione metabolic process, in Cerebellum (PMID 34062221)
- methylmercuric chloride affects glutathione metabolic process, in Cerebral Cortex (PMID 32061141)
- methylmercuric chloride affects glutathione metabolic process, in Liver (PMID 38308452)
- methylmercuric chloride affects glutathione metabolic process, in Kidney (PMID 38308452)
- [methylmercuric chloride affects glutathione metabolic process] which results in decreased abundance of Glutathione, in Cerebellum (PMID 34062221)
- [methylmercuric chloride affects glutathione metabolic process] which results in decreased abundance of Glutathione, in Cerebral Cortex (PMID 32061141)
- [methylmercuric chloride affects glutathione metabolic process] which results in decreased abundance of Glutathione, in Liver (PMID 38308452)
- [methylmercuric chloride affects glutathione metabolic process] which results in decreased abundance of Glutathione, in Kidney (PMID 38308452)
- methylmercuric chloride results in increased glutathione metabolic process, in Astrocytes, Cells, Cultured (PMID 31330227)
- [methylmercuric chloride results in increased glutathione metabolic process] which results in decreased abundance of Glutathione, in Astrocytes, Cells, Cultured (PMID 31330227)
- naringenin inhibits the reaction [[methylmercuric chloride affects glutathione metabolic process] which results in decreased abundance of Glutathione], in Liver (PMID 38308452)
- naringenin inhibits the reaction [[methylmercuric chloride affects glutathione metabolic process] which results in decreased abundance of Glutathione], in Kidney (PMID 38308452)
- Thioctic Acid inhibits the reaction [[methylmercuric chloride affects glutathione metabolic process] which results in decreased abundance of Glutathione], in Cerebral Cortex (PMID 32061141)
- alpha-Linolenic Acid inhibits the reaction [methylmercuric chloride results in decreased glutathione peroxidase activity], in Kidney (PMID 22269903)
- alpha-Linolenic Acid inhibits the reaction [methylmercuric chloride results in decreased glutathione peroxidase activity], in Liver (PMID 22269903)
- eleostearic acid inhibits the reaction [methylmercuric chloride results in decreased glutathione peroxidase activity], in Kidney (PMID 22269903)
- eleostearic acid inhibits the reaction [methylmercuric chloride results in decreased glutathione peroxidase activity], in Liver (PMID 22269903)
- methylmercuric chloride results in decreased glutathione peroxidase activity, in Kidney (PMID 22269903)
- methylmercuric chloride results in decreased glutathione peroxidase activity, in Liver (PMID 22269903)
- methylmercuric chloride results in decreased glutathione peroxidase activity, in Cerebral Cortex (PMID 27298056, 28027877, 32061141)
- methylmercuric chloride results in increased glutathione peroxidase activity, in Kidney (PMID 38308452)
- methylmercuric chloride results in increased glutathione peroxidase activity, in Liver (PMID 38308452)
- naringenin inhibits the reaction [methylmercuric chloride results in increased glutathione peroxidase activity], in Kidney (PMID 38308452)
- naringenin inhibits the reaction [methylmercuric chloride results in increased glutathione peroxidase activity], in Liver (PMID 38308452)
- sodium bisulfide inhibits the reaction [methylmercuric chloride results in decreased glutathione peroxidase activity], in Cerebral Cortex (PMID 28027877)
- Thioctic Acid inhibits the reaction [methylmercuric chloride results in decreased glutathione peroxidase activity], in Cerebral Cortex (PMID 27298056, 32061141)
